Malat1 (MGI:MGI:1919539)
Organism: Mus musculus
Type: Gene Ontology causal activity model

Annotated activities:
- Malat1 acts causally upstream of or within regulation of alternative mRNA splicing, via spliceosome [mutant phenotype: PMID 20797886]
- Malat1 acts causally upstream of or within regulation of synapse organization [mutant phenotype: PMID 20729808]
- Malat1 acts causally upstream of or within positive regulation of myoblast proliferation [mutant phenotype: PMID 23485710]
- Malat1 acts causally upstream of or within not nuclear speck organization [mutant phenotype: PMID 22840402]
- Malat1 has protein binding; input Celf3 [physical interaction: PMID 25145264]
- Malat1 has protein-containing complex binding [direct assay: PMID 21172659]
Other statements:
- Malat1 (located in nuclear body) [direct assay: PMID 25145264]
- Malat1 (located in nuclear speck (part of CNS neuron (sensu Vertebrata); part of hippocampus)) [direct assay: PMID 20729808]
- Malat1 (located in nuclear speck (part of fibroblast)) [direct assay: PMID 20729808]
- Malat1 (located in nuclear speck (part of interstitium of the testis)) [direct assay: PMID 22840402]
- Malat1 (located in nuclear speck) [direct assay: PMID 21444682]
- Malat1 (located in nucleus) [direct assay: PMID 32483152]